IMPDH1 (IMP (inosine 5-monophosphate) dehydrogenase 1)
Signalling relations curated in SPIKE. Organism: Homo sapiens.

Upstream: MYC activates (+) IMPDH1 by transcription regulation. MYC putative target genes [Zeller 2006, PMID 17093053]